Organism: Escherichia coli K-12 MG1655
Source: RegulonDB 14.5
Location: 3369014-3373576, reverse strand
Promoter sequences: the transcription start is the capital letter

Genes in order:
1. nanA (b3225): N-acetylneuraminate lyase
2. nanT (b3224): N-acetylneuraminate:H+ symporter
3. nanE (b3223): probable N-acetylmannosamine-6-phosphate 2-epimerase
4. nanK (b3222): N-acetylmannosamine kinase
5. nanQ (b3221): N-acetylneuraminate anomerase

Transcription units:
- nanA, nanT, nanE, nanK, nanQ, from promoter nanAp (sigma70), start -44 from nanA, sequence agatcgcattataagctttctgtatggggtgttgcttaattgatctggtataacaggtatAaaggtatatcgtttatcaga; activated by CRP-cyclic-AMP; repressed by NanR, Fis. Confirmed evidence, PMID 12897000, 23935044, 9864311, 3909108.
- nanA, nanT; activated by Nac; repressed by Nac. Weak evidence, PMID 36685725.
- nanA, from promoter nanAp (sigma70), start -44 from nanA, sequence agatcgcattataagctttctgtatggggtgttgcttaattgatctggtataacaggtatAaaggtatatcgtttatcaga; activated by CRP-cyclic-AMP; repressed by NanR, Fis. Strong evidence, PMID 23935044.

Operon: nanATEK-yhcH
